Peptidoglycan biosynthesis in Escherichia coli O9:H4 (strain HS)

Class: Cell wall biogenesis

Member: Phospho-N-acetylmuramoyl-pentapeptide-transferase, gene mraY (EcHS_A0093), UniProt A7ZW39, EC 2.7.8.13
  UDP-N-acetyl-alpha-D-muramoyl-L-alanyl-gamma-D-glutamyl-meso-2,6-diaminopimeloyl-D-alanyl-D-alanine + di-trans,octa-cis-undecaprenyl phosphate = di-trans,octa-cis-undecaprenyl diphospho-N-acetyl-alpha-D-muramoyl-L-alanyl-D-glutamyl-meso-2,6-diaminopimeloyl-D-alanyl-D-alanine + UMP [RHEA:28386]
  Cofactors: Mg(2+)
  Location: Cell inner membrane; Multi-pass membrane protein
  Function: Catalyzes the initial step of the lipid cycle reactions in the biosynthesis of the cell wall peptidoglycan: transfers peptidoglycan precursor phospho-MurNAc-pentapeptide from UDP-MurNAc-pentapeptide onto the lipid carrier undecaprenyl phosphate, yielding undecaprenyl-pyrophosphoryl-MurNAc-pentapeptide, known as lipid I.
  Evidence for the pathway: by sequence model
Member: Biosynthetic peptidoglycan transglycosylase, gene mtgA (EcHS_A3401), UniProt A8A523, EC 2.4.99.28
  [GlcNAc-(1->4)-Mur2Ac(oyl-L-Ala-gamma-D-Glu-L-Lys-D-Ala-D-Ala)](n)-di-trans,octa-cis-undecaprenyl diphosphate + beta-D-GlcNAc-(1->4)-Mur2Ac(oyl-L-Ala-gamma-D-Glu-L-Lys-D-Ala-D-Ala)-di-trans,octa-cis-undecaprenyl diphosphate = [GlcNAc-(1->4)-Mur2Ac(oyl-L-Ala-gamma-D-Glu-L-Lys-D-Ala-D-Ala)](n+1)-di-trans,octa-cis-undecaprenyl diphosphate + di-trans,octa-cis-undecaprenyl diphosphate + H(+) [RHEA:23708]
  Location: Cell inner membrane; Single-pass membrane protein
  Evidence for the pathway: by sequence model
Member: UDP-N-acetylglucosamine 1-carboxyvinyltransferase, gene murA (EcHS_A3382), UniProt A8A504, EC 2.5.1.7
  phosphoenolpyruvate + UDP-N-acetyl-alpha-D-glucosamine = UDP-N-acetyl-3-O-(1-carboxyvinyl)-alpha-D-glucosamine + phosphate [RHEA:18681]
  Location: Cytoplasm
  Function: Cell wall formation. Adds enolpyruvyl to UDP-N-acetylglucosamine.
  Evidence for the pathway: by sequence model
Member: UDP-N-acetylmuramate--L-alanine ligase, gene murC (EcHS_A0097), UniProt A7ZW43, EC 6.3.2.8
  UDP-N-acetyl-alpha-D-muramate + L-alanine + ATP = UDP-N-acetyl-alpha-D-muramoyl-L-alanine + ADP + phosphate + H(+) [RHEA:23372]
  Location: Cytoplasm
  Function: Cell wall formation.
  Evidence for the pathway: by sequence model
Member: UDP-N-acetylglucosamine--N-acetylmuramyl-(pentapeptide) pyrophosphoryl-undecaprenol N-acetylglucosamine transferase, gene murG (EcHS_A0096), UniProt A7ZW42, EC 2.4.1.227
  di-trans,octa-cis-undecaprenyl diphospho-N-acetyl-alpha-D-muramoyl-L-alanyl-D-glutamyl-meso-2,6-diaminopimeloyl-D-alanyl-D-alanine + UDP-N-acetyl-alpha-D-glucosamine = di-trans,octa-cis-undecaprenyl diphospho-[N-acetyl-alpha-D-glucosaminyl-(1->4)]-N-acetyl-alpha-D-muramoyl-L-alanyl-D-glutamyl-meso-2,6-diaminopimeloyl-D-alanyl-D-alanine + UDP + H(+) [RHEA:31227]
  Location: Cell inner membrane; Peripheral membrane protein; Cytoplasmic side
  Function: Cell wall formation. Catalyzes the transfer of a GlcNAc subunit on undecaprenyl-pyrophosphoryl-MurNAc-pentapeptide (lipid intermediate I) to form undecaprenyl-pyrophosphoryl-MurNAc-(pentapeptide)GlcNAc (lipid intermediate II).
  Evidence for the pathway: by sequence model
Member: Glutamate racemase, gene murI (EcHS_A4201), UniProt A8A775, EC 5.1.1.3
  L-glutamate = D-glutamate [RHEA:12813]
  Function: Provides the (R)-glutamate required for cell wall biosynthesis.
  Evidence for the pathway: by sequence model
